Challenges in Vaccination of Neonates, Infants and Young Children
Challenges in Vaccination of Neonates, Infants and Young Children. Michael E. Pichichero. Vaccine. ;32(31):3886-3894. PMC4135535, Figure 3

Following antigen binding to BCR, the co-receptors Igα and Igβ signals to activate downstream molecules phospholipase Cγ2 (PLCγ2) and the phosphoinositide 3-kinase (PI3K) pathway. CD22 is a B cell surface glycoprotein that can negatively regulate BCR signaling. Activation of BCR leads to phosphorylation of CD22, resulting in recruitment of SHP-1 to CD22 by Lyn which finally induces the apoptosis pathway. Defects in PLCγ2 or PI3K impair BCR signaling, class-switching responses and memory B cell formation. CD40 is a co-stimulatory marker expressed on B cells and CD40L (CD154) is the ligand expressed on T cells. CD40-CD40L interaction plays a critical role in T cell-dependent B cell antibody response.

Text mining of the figure suggests these Homo sapiens genes: CD22, BCR, CD40, PLCG2
